Pathway: L-proline degradation into L-glutamate
Organism: Deinococcus radiodurans (strain ATCC 13939 / DSM 20539 / JCM 16871 / CCUG 27074 / LMG 4051 / NBRC 15346 / NCIMB 9279 / VKM B-1422 / R1)

Class: Amino-acid degradation

Sub-pathway: L-glutamate from L-proline
Step 1 of 2: Proline dehydrogenase, gene DR_0814, UniProt Q9RW55, EC 1.5.5.2
  L-proline + a quinone = (S)-1-pyrroline-5-carboxylate + a quinol + H(+) [RHEA:23784] PMID:23151026
  Cofactors: FAD
  Evidence for the pathway: experimental (PMID:23151026)
